Relations of Homo sapiens CEP120 in Comparative Toxicogenomics Database, through Pathway Commons
Gene-to-gene relations here were derived automatically, often by joining two papers through a shared chemical. They need not mean that one gene acts on the other.

CEP120 has its expression controlled by NOG [PMID 27188386].
CEP120 has its state changed by AQP7 [PMID 11972053, 32406909]; AQP9 [PMID 11972053, 19341753, 32406909]; AS3MT [PMID 28537708, 32406909]; CTSL [PMID 23968587, 32406909]; GSTO1 [PMID 16930657, 32406909]; PNP [PMID 12928150, 19248796, 32406909]; SLCO1B1 [PMID 16479312, 32406909].
CEP120 is affected by CGP 52608 [PMID 28238834]; Resveratrol [PMID 23557933]; acrolein [PMID 32699268]; aflatoxin B1 [PMID 20106945, 30157460]; all-trans-retinoic acid [PMID 33167477]; alpha-pinene [PMID 32699268]; arsenite(3-) [PMID 32406909]; benzo[a]pyrene [PMID 22316170, 27901495]; cyclosporin A [PMID 20106945, 25562108, 27989131]; dorsomorphin [PMID 27188386]; doxorubicin [PMID 29803840]; entinostat [PMID 26272509, 27188386]; ethyl methanesulfonate [PMID 23649840]; formaldehyde [PMID 23649840]; hydrogen peroxide [PMID 20044591]; methyl methanesulfonate [PMID 23649840]; methylarsonous acid [PMID 24625837]; ozone [PMID 32699268]; paracetamol [PMID 21420995]; perfluorooctane-1-sulfonic acid [PMID 27153767]; sunitinib [PMID 31533062]; valproic acid [PMID 23179753, 29154799]; volatile organic compound [PMID 32699268]; zoledronic acid [PMID 20977926].
CEP120 is in a complex with G3BP1; RORA.